EC 2.4.1.34: 1,3-beta-glucan synthase (BRENDA) (part 4 of 4)

Molecular weight:
- in BY-2 cells, callose synthase appears in two different protein complexes with masses of approximately 1500 kDa and at 800 kDa, each co-migrating with tubulin; Nicotiana tabacum [Aidemark 2009]
- 108000 Da (x * 108000, SDS-PAGE); Phytophthora sojae [Antelo 1998]
- 165000 Da (x * 165000, SDS-PAGE); Neurospora crassa [Awald 1994]
- 193000 Da (x * 193000, SDS-PAGE); Neurospora crassa [Schimoler-O'Rourke 2003]
- 200000 Da (x * 200000, SDS-PAGE); Saccharomyces cerevisiae [Inoue 1995]
- 220000 Da (pollen isozyme); Nicotiana alata [Brownfield 2008]
- 220000 Da (x * 220000, calculated); Arabidopsis thaliana [Dong 2005]
- 221700 Da (calculated from cDNA); Metarhizium acridum [Yang 2011]
- 223000 Da (gel filtration); Neurospora crassa [Sanchez-Leon 2015]
- 225000 Da (x * 225000, calculated); Schizosaccharomyces pombe [Cortes 2005]
- 229000 Da (calculated from nucleotide sequence); Aspergillus nidulans [Kelly 1996]
- 28000 Da (x * 28000, pollen isozyme, SDS-PAGE); Nicotiana alata [Brownfield 2008]
- 420000 Da (PAGE); Agrobacterium sp. [Karnezis 2003]
- 48000 Da (x * 48000, SDS-PAGE); Arachis hypogaea [Kamat 1992]
- 50000 Da (PAGE); Agrobacterium sp. [Karnezis 2003]
- 55000 Da (55000 + 65000, gel filtration); Phaseolus vulgaris [McCormack 1997]
- 57000 Da (recombinant protein); Paracoccidioides brasiliensis [Tomazett 2010]
- 58940 Da (calculated from nucleotide sequence); Neurospora crassa [Enderlin 1994]
- 60000 Da (x * 60000, SDS-PAGE, x * 73121, calculated); Agrobacterium sp. [Karnezis 2003]
- 73121 Da (x * 60000, SDS-PAGE, x * 73121, calculated); Agrobacterium sp. [Karnezis 2003]

pH optimum:
- 5.8 (1,3-beta-glucan synthase 1); Saprolegnia monoica [Billon-Grand 1997]
- 6.7; Saccharomyces cerevisiae [Lopez-Romero 1978]
- 7 (assay at); Paracoccidioides brasiliensis [Tomazett 2010]
- 7.2-7.6; Gossypium hirsutum [Li 1993]
- 7.4; Arachis hypogaea [Kamat 1992]
- 7.5; Citrus aurantiifolia [Beltran 1978]
- 7.5 (assay at); Saccharomyces cerevisiae [Okada 2010]
- 7.5 (glycylglycine buffer); Euglena gracilis [Marechal 1964]
- 7.5-8; Saccharomyces cerevisiae [Cabib 1987]
- 7.75; Candida albicans, Cryptococcus neoformans [Frost 1994, Maligie 2005]
- 8; Saccharomyces cerevisiae, Oryza sativa, Candida albicans, Aspergillus fumigatus [Shematek 1980, Kuribayashi 1992, Wood 1998]
- 8.8 (1,3-beta-glucan synthase 2); Saprolegnia monoica [Billon-Grand 1997]

pH range:
- 5-9; Saprolegnia monoica [Billon-Grand 1997]
- 6.4-8.8; Aspergillus fumigatus [Wood 1998]
- 6.5-9 (6.5 and 9: about 30% of activity maximum); Arachis hypogaea [Kamat 1992]
- 6.8 (optimal conditions for callose synthese in vitro); Arabidopsis thaliana [Him 2001]
- 6.8-8.8 (6.8 and 8.8: about 50% of activity maximum); Saccharomyces cerevisiae [Shematek 1980]
- 7-7.8 (7: about 60% of activity maximum, 7.8: about 70% of activity maximum); Euglena gracilis [Marechal 1964]
- 7.5-8.5 (pH 7.5: activity maximum, pH 8.5: about 50% of activity maximum); Citrus aurantiifolia [Beltran 1978]

Temperature optimum:
- 20-37 °C (assay at, wild-type and temperature-sensitive mutants); Saccharomyces cerevisiae [Okada 2010]
- 23 °C; Euglena gracilis [Marechal 1964]
- 24 °C; Saccharomyces cerevisiae [Lopez-Romero 1978]
- 25 °C (assay at); Gossypium hirsutum, Neurospora crassa [Li 1993, Awald 1994]
- 30 °C; Candida albicans [Frost 1994]
- 30 °C (assay at); Beta vulgaris, Candida albicans [Morrow 1986, Orlean 1982]
- 37 °C (assay at); Paracoccidioides brasiliensis [Tomazett 2010]

Temperature range:
- 17-37 °C (17°C: 80% of activity maximum, 30°C: 90% of activity maximum, 37°C: 80% of activity maximum); Euglena gracilis [Marechal 1964]
- 45 °C (0°C: 16% of activity maximum, 37°C: 44% of activity maximum, 45°C: 6% of activity maximum); Saccharomyces cerevisiae [Lopez-Romero 1978]

Thermal stability:
- 28 °C (2 h, 90% loss of activity); Brassica oleracea [Fredrikson 1991]
- 30 °C (half life with stabilizing polyoxyethylene ether in the assay and during cell breakage: 18.4 h); Candida albicans [Frost 1994]
- 30 °C (half life with stabilizing polyoxyethylene ether in the assay but not during cell breakage: 15.9 h); Candida albicans [Frost 1994]
- 30 °C (half life without polyoxyethylene ether in the assay but during cell breakage: 11.8 h); Candida albicans [Frost 1994]
- 30 °C (half life without polyoxyethylene ether in the assay but not during cell breakage: 0.5 h); Candida albicans [Frost 1994]
- 4 °C (half life with polyoxyethylene ether in the assay and during cell breakage: 12.1 d); Candida albicans [Frost 1994]
- 4 °C (half life with stabilizing polyoxyethylene ether in the assay but not during cell breakage: 5.6 d); Candida albicans [Frost 1994]
- 4 °C (half life without polyoxyethylene ether in the assay but during cell breakage: 5.5 d); Candida albicans [Frost 1994]
- 4 °C (half life without polyoxyethylene ether in the assay but not during cell breakage: 0.92 d); Candida albicans [Frost 1994]
- 4 °C (half life: 2.8 h); Candida albicans [Wood 1998]
- 4 °C (half life: 5 d); Aspergillus fumigatus [Wood 1998]

Stability:
- bovine serum albumin protects against inactivation by phospholipase A2, C and papulacandin B; Saccharomyces cerevisiae [Ko 1994]
- EDTA protects against inactivation by phospholipase A2 and C; Saccharomyces cerevisiae [Ko 1994]
- guanosine nucleotides prevent inactivation at 30°C; Saccharomyces cerevisiae, Neurospora crassa, Wickerhamomyces anomalus [Cabib 1987]
- human serum albumin protects against inactivation by phospholipase A2, C and papulacandin B; Saccharomyces cerevisiae [Ko 1994]
- inactivation at 30°C is greatly accelerated by the presence of 1-2 mM EDTA; Saccharomyces cerevisiae, Neurospora crassa, Wickerhamomyces anomalus [Cabib 1987]
- polyoxyethylene ether stabilizes the enzyme; Candida albicans [Frost 1994]

Storage:
- -14°C, 2 weeks, 20% loss of activity; Euglena gracilis [Marechal 1964]
- -20°C, 50 mM Tris-HCl, pH 7.4, 1% digitonin, 0.01% 2-mercaptoethanol, 20% sucrose or glycerol, stable for at least 1 week, losing less than 10% of initial activity; Arachis hypogaea [Kamat 1992]
- -70°C, more than 25 weeks 100% activity; Candida albicans [Wood 1998]
- -70°C, more than 26 weeks 100% activity; Aspergillus fumigatus [Wood 1998]
- -80°C, several months; Saccharomyces cerevisiae, Neurospora crassa, Papiliotrema laurentii, Wickerhamomyces anomalus, Schizophyllum commune, Exophiala dermatitidis, Achlya ambisexualis [Cabib 1987]
- -80°C, solubilized enzyme stable for 8 h; Daucus carota [Lawson 1989]
- 4°C, solubilized enzyme stable for 4 h; Daucus carota [Lawson 1989]
- frozen, 60% loss of activity after 3 days; Saccharomyces cerevisiae [Lopez-Romero 1978]

Crystal structure:
- two distinct N- and C-terminal halves, similar in size and topology and separated by a deep cleft, both domains contain a similar core structure of parallel beta sheets connected by alpha helices, the C-terminal structure contains a glycine fingerprint sequence; Staphylococcus aureus [Mulichak 2001]

Cloning:
- determination of expression pattern of upstream regulatory sequence of the 12 callose synthase genes, CalS112; Arabidopsis thaliana [Dong 2008]
- eight different putative callose synthase genes, expression analysis; Hordeum vulgare [Saheed 2009]
- expressed in Escherichia coli; Paracoccidioides brasiliensis [Tomazett 2010]
- expressed in Saccharomyces cerevisiae strain Y05251; Colletotrichum graminicola [Oliveira-Garcia 2013]
- expression in Escherichia coli; Saccharomyces cerevisiae [Inoue 1995]
- expression in Neurospora crassa cell-wall-less mutant TM1; Neurospora crassa [Enderlin 1994]
- expression in tobacco BY2 cells; Arabidopsis thaliana [Verma 2001]
- gene PpCalS, DNA and amino acid sequence determination and analysis, sequence comparison, phylogenetic analysis; Physcomitrium patens [Schuette 2009]
- genes HvGSL2-HvGSL7, mapped to individual loci that are distributed across the barley genome on chromosomes 3H, 4H, 6H and 7H, transcription patterns by quantitative real-time PCR, overview; Hordeum vulgare [Schober 2009]
- genotyping; [Candida] glabrata [Garcia-Effron 2009]
- mushroom Cordyceps militaris beta-1,3-glucan synthase catalytic subunit Fks1 is expressed as a fusion protein with an N-terminal hexahistidine tag and glutathione S-transferase in an Escherichia coli cell-free translation system; Cordyceps militaris [Ujita 2011]
- the catalytic module of CrdS (cm-CrdS) is expressed in good yield from a cDNA encoding cm-CrdS cloned into a vector, containing a coding region for thioredoxin, and from the Champion pET SUMO system that possesses a coding region of a small ubiquitin-related modifier (SUMO) partner protein. The two DNA fusions are expressed as chimeric proteins. High yields of inclusion bodies are produced in Escherichia coli and these could be refolded to form soluble proteins, using a range of buffers and non-detergent sulfobetaines; Agrobacterium sp. [Hrmova 2010]

Application:
- agriculture (silencing of enzyme genes GSL5, GSL6, GSL11 with RNAi: both wound callose and papillary callose are absent in lines transformed with GSL5 dsRNAi, but unaffected in GSL6 and GSL11 RNAi lines. Absence of callose in palpillae or haustorial complexes correlates with effective growth cessation of several normally virulent powdery mildew species and of Peronospora parasitica); Arabidopsis thaliana [Jacobs 2003]
- analysis (glucan synthase activity assay based on size-exclusion chromatography coupled with pulsed-amperometric detection and radiation counting (SEC-PAD-RC), which allows for the simultaneous characterization of the amount and length of the polymer product); Saccharomyces cerevisiae [Chhetri 2020]
- analysis (simple and sensitive method for characterization of enzyme products by analysis of newly synthesized polysaccharides by 13C-nuclear magnetic resonance); Rubus plicatus [Fairweather 2004]
- medicine (exposure of strain RG101 to caspofungin during growth yields a modified enzyme that is drug insensitive (4 log orders) in kinetic inhibition assays, and this insensitivity is also observed for enzymes isolated from clinical isolates. The lipid microenvironment of the enzyme with resistance induced by caspofungin reveals a prominent increase in the abundances of dihydrosphingosine and phytosphingosine. Exogenous addition of dihydrosphingosine and phytosphingosine to the sensitive enzyme recapitulates the drug insensitivity of the caspofungin-derived enzyme. Caspofungin induces mitochondrion-derived reactive oxygen species, and dampening reactive oxygen species formation by antimycin A or thiourea eliminates drug-induced resistance); Aspergillus nidulans [Satish 2019]

Names used:
- the enzyme belongs to the (1,3)-beta-D-glucan synthase gene family of Hordeum vulgare; Hordeum vulgare [Schober 2009]
- the enzyme belongs to the PpCalS callose synthase gene family; Physcomitrium patens [Schuette 2009]
- (1,3)-beta-D-glucan (curdlan) synthase; Agrobacterium sp. [Hrmova 2010]
- (1,3)-beta-D-glucan synthase; Hordeum vulgare, Candida albicans [Schober 2009, Lee 2015]
- (1,3)beta-D-glucan synthase; Schizosaccharomyces pombe [Cortes 2007]
- 1,3-beta-D-glucan 3-beta-D-glucosyltransferase; Saccharomyces cerevisiae, Candida albicans [Kondoh 2005]
- 1,3-beta-D-glucan synthase; Saccharomyces cerevisiae, Candida albicans, [Candida] glabrata, Paracoccidioides brasiliensis [Kondoh 2005, Garcia-Effron 2009, Tomazett 2010]
- 1,3-beta-glucan synthase; Coccidioides posadasii, Saccharomyces cerevisiae [Kellner 2005, Huang 2005]
- 1,3-beta-glucan synthase (GS); Saccharomyces cerevisiae [Ishihara 2007]
- Arabidopsis beta-1,3-glucan synthase; Arabidopsis thaliana [Nishikawa 2005]
- beta(1,3)-D-glucan synthase; Candida albicans, Fusarium solani, Aspergillus fumigatus [Ha 2006]
- beta(1,3)glucan synthase; Candida albicans, Schizosaccharomyces pombe [Heasley 2012, Martins 2011]
- beta(1,3)glucan synthase complex composed of at least two proteins, Rho1p and Fks1p; Alternaria infectoria [Anjos 2012]
- beta-1,3-glucan synthase; Saccharomyces cerevisiae, Candida albicans, Candida tropicalis, Candida parapsilosis, [Candida] glabrata, Oryza sativa, Arabidopsis thaliana, Schizosaccharomyces pombe, Cordyceps militaris, Metarhizium acridum, Neurospora crassa, Colletotrichum graminicola [Selvakumar 2006, Yamaguchi 2006, Enns 2005, de Medina-Redondo 2008, Ujita 2011, Yang 2011, Sanchez-Leon 2015, Oliveira-Garcia 2013]
- beta-glucan synthase; Sparassis crispa [Yang 2014]
- Bgs1p; Schizosaccharomyces pombe [Cortes 2007]
- bgs2p; Schizosaccharomyces pombe [Cortes 2007, de Medina-Redondo 2008]
- Bgs3p; Schizosaccharomyces pombe [Cortes 2007]
- Bgs4p; Schizosaccharomyces pombe [Cortes 2007]
- callose synthase; Oryza sativa, Arabidopsis thaliana, Triticum aestivum, Physcomitrium patens, Nicotiana alata, Nicotiana tabacum [Yamaguchi 2006, Enns 2005, Voigt 2006, Schuette 2009, Brownfield 2008, Aidemark 2009, Chen 2009, Dong 2008]
- CalS; Arabidopsis thaliana, Physcomitrium patens, Nicotiana alata [Dong 2005, Schuette 2009, Brownfield 2008]
- CrdS; Agrobacterium sp. [Karnezis 2003]
- curdlan synthase; Agrobacterium sp. [Karnezis 2003]
- Fks; Neurospora crassa, Aspergillus fumigatus [Schimoler-O'Rourke 2003, Moreno-Velasquez 2017]
- FKS-1 (catalytic subunit); Neurospora crassa [Sanchez-Leon 2015]
- Fks1p; Saccharomyces cerevisiae [Okada 2010]
- FKS2; Saccharomyces cerevisiae [Chhetri 2020]
- GLS1; Colletotrichum graminicola [Oliveira-Garcia 2013]
- glucan synthase (GS); Saccharomyces cerevisiae [Huang 2005]
- glucan synthase-like; Arabidopsis thaliana [Chen 2009]
- glucan synthase-like 1; Nicotiana alata [Brownfield 2008]
- GSC2; Saccharomyces cerevisiae [Chhetri 2020]
- GSL; Arabidopsis thaliana, Nicotiana tabacum [Jacobs 2003, Aidemark 2009, Chen 2009]
- GSL1; Nicotiana alata [Brownfield 2008]
- GSL8; Arabidopsis thaliana [Chen 2009]
- MaFKS; Metarhizium acridum [Yang 2011]
- PbFKS1; Paracoccidioides brasiliensis [Tomazett 2010]
- PMR; Arabidopsis thaliana [Nishimura 2003]
- uridine-diphosphate glucose:1,3-beta-D-glucosyltransferase; Nicotiana alata [Brownfield 2008]

References:
[Marechal 1964] Marechal, L.R.; Goldemberg, S.H. Uridine diphosphate glucose-beta-1,3-glucan-beta-3-glucosyltransferase from Euglena gracilis (1964), J. Biol. Chem., 239, 3163-3167.
[Fredrikson 1991] Fredrikson, K.; Kjellbom, P.; Larsson, C. Isolation and polypeptide composition of 1,3-beta-glucan synthase from plasma membranes of Brassica oleracea (1991), Physiol. Plant., 81, 289-294.
[Cabib 1987] Cabib, E.; Kang, M.S. Fungal 1,3-beta-glucan synthase (1987), Methods Enzymol., 138, 637-642.
[Li 1993] Li, L.; Brown, R.M. beta-Glucan synthesis in cotton fibre. II. Regulation and kinetic properties of beta-glucan synthases (1993), Plant Physiol., 101, 1143-1148.
[Morrow 1986] Morrow, D.L.; Lucas, W.J. (1->3)-beta-D-Glucan synthase from sugar beet (1986), Plant Physiol., 81, 171-176.
[Lawson 1989] Lawson, S.G.; Mason, T.L.; Sabin, R.D.; Sloan, M.E.; Drake, R.R.; Haley, B.E.; Wasserman, B.P. UDP-glucose: (1,3)-beta-glucan synthase from Daucus carota L. Characterization, photoaffinity labeling and solubilization (1989), Plant Physiol., 90, 101-108.
[Kamat 1992] Kamat, U.; Garg, R.; Sharma, C.B. Purification to homogeneity and characterization of a 1,3-beta-glucan (callose) synthase from germinating Arachis hypogaea cotyledons (1992), Arch. Biochem. Biophys., 298, 731-739.
[Shematek 1980] Shematek, E.M.; Braatz, J.A.; Cabib, E. Biosynthesis of the yeast cell wall. I. Preparation and properties of beta-(1->3)glucan synthetase (1980), J. Biol. Chem., 255, 888-894.
[Orlean 1982] Orlean, P.A.B. (1,3)-beta-D-Glucan synthase from budding and filamentous cultures of the dimorphic fungus Candida albicans (1982), Eur. J. Biochem., 127, 397-403.
[Beltran 1978] Beltran, J.P.; Carbonell, J. 1,3-beta-Glucan synthase from Citrus phloem (1978), Phytochemistry, 17, 1531-1532.
[Kuribayashi 1992] Kuribayashi, I.; Kimura, S.; Morita, T.; Igaue, I. Characterization and Solubilization of ?-Glucan Synthases from Cultured Rice Cells. (1992), Biosci. Biotechnol. Biochem., 56, 388-393.
[Lopez-Romero 1978] Lopez-Romero, E.; Ruiz-Herrera, J. Properties of beta-glucan synthase from Saccharomyces cerevisiae (1978), Antonie van Leeuwenhoek, 44, 329-339.
[Ko 1994] Ko, Y.T.; Frost, D.J.; Ho, C.T.; Ludescher, R.D.; Wasserman, B.P. Inhibition of yeast (1,3)-beta-glucan synthase by phospholipase A2 and its reaction products (1994), Biochim. Biophys. Acta, 1193, 31-40.
[Inoue 1995] Inoue, S.B.; Takewaki, N.; Takasuka, T.; Mio, T.; Adachi, M.; Fujii, Y.; Miyamoto, C.; Arisawa, M.; Furuichi, Y.; Watanabe, T. Characterization and gene cloning of 1,3-beta-D-glucan synthase from Saccharomyces cerevisiae (1995), Eur. J. Biochem., 231, 845-854.
[Him 2001] Him, J.L.K.; Pelosi, L.; Chanzy, H.; Putaux, J.L.; Bulone, V. Biosynthesis of (1->3)-beta-D-glucan (callose) by detergent extracts of a microsomal fraction from Arabidopsis thaliana (2001), Eur. J. Biochem., 268, 4628-4638.
[Verma 2001] Verma, D.P.S.; Hong, Z. Plant callose synthase complexes (2001), Plant Mol. Biol., 47, 693-701.
[Kelly 1996] Kelly, R.; Register, E.; Hsu, M.J.; Kurtz, M.; Nielsen, J. Isolation of a gene involved in 1,3-beta-glucan synthesis in Aspergillus nidulans and purification of the corresponding protein (1996), J. Bacteriol., 178, 4381-4391.
[Wood 1998] Wood, R.L.; Miller, T.K.; Wright, A.; McCarthy, P.; Taft, C.S.; Pomponi, S.; Selitrennikoff, C.P. Characterization and optimization of in vitro assay conditions for (1,3)beta-glucan synthase activity from Aspergillus fumigatus and Candida albicans for enzyme inhibition screening (1998), J. Antibiot., 51, 665-675.
[Frost 1994] Frost, D.J.; Brandt, K.; Capobianco, J.; Goldman, R. Characterization of (1,3)-beta-glucan synthase in Candida albicans: microsomal assay from the yeast or mycelial morphological forms and a permeabilized whole-cell assay (1994), Microbiology, 140, 2239-2246.
[Awald 1994] Awald, P.D.; Frost, D.; Drake, R.R.; Selitrennikoff, C.P. (1,3)beta-Glucan synthase activity of Neurospora crassa: identification of a substrate-binding protein (1994), Biochim. Biophys. Acta, 1201, 312-320.
[Enderlin 1994] Enderlin, C.S.; Selitrennikoff, C.P. Cloning and characterization of a Neurospora crassa gene required for (1,3)beta-glucan synthase activity and cell wall formation (1994), Proc. Natl. Acad. Sci. USA, 91, 9500-9504.
[McCormack 1997] McCormack, B.A.; Gregory, A.C.; Kerry, M.E.; Smith, C.; Bolwell, G.P. Purification of an elicitor-induced glucan synthase (callose synthase) from suspension cultures of French bean (Phaseolus vulgaris L.): purification and immunolocation of a probable M(r)-65,000 subunit of the enzyme (1997), Planta, 203, 196-203.
[Antelo 1998] Antelo, L.; Cosio, E.G.; Hertkorn, N.; Ebel, J. Partial purification of a GTP-insensitive (1->3)-beta-glucan synthase from Phytophthora sojae (1998), FEBS Lett., 433, 191-195.
[Billon-Grand 1997] Billon-Grand, G.; Marais, M.F.; Joseleau, J.P.; Girard, V.; Gay, L.; Fevre, M. A novel 1,3-?-glucan synthase from the oomycete Saprolegnia monoica. (1997), Microbiology, 143, 3175-3183.
[Mulichak 2001] Mulichak, A.M.; Losey, H.C.; Walsh, C.T.; Garavito, R.M. Structure of the UDP-glucosyltransferase GtfB that modifies the heptapeptide aglycone in the biosynthesis of vancomycin group antibiotics (2001), Structure, 9, 547-557.
[Maligie 2005] Maligie, M.A.; Selitrennikoff, C.P. Cryptococcus neoformans resistance to echinocandins: (1,3)beta-glucan synthase activity is sensitive to echinocandins (2005), Antimicrob. Agents Chemother., 49, 2851-2856.
[Schimoler-O'Rourke 2003] Schimoler-O'Rourke, R.; Renault, S.; Mo, W.; Selitrennikoff, C.P. Neurospora crassa FKS protein binds to the (1,3)beta-glucan synthase substrate, UDP-glucose (2003), Curr. Microbiol., 46, 408-412.
[Karnezis 2003] Karnezis, T.; Epa, V.C.; Stone, B.A.; Stanisich, V.A. Topological characterization of an inner membrane (1-->3)-beta-D-glucan (curdlan) synthase from Agrobacterium sp. strain ATCC31749 (2003), Glycobiology, 13, 693-706.
[Fairweather 2004] Fairweather, J.K.; Him, J.L.K.; Heux, L.; Driguez, H.; Bulone, V. Structural characterization by 13C-NMR spectroscopy of products synthesized in vitro by polysaccharide synthases using 13C-enriched glycosyl donors: Application to a UDP-glucose:(1->3)-beta-D-glucan synthase from blackberry (Rubus fruticosus) (2004), Glycobiology, 14, 775-781.
[Cortes 2005] Cortes, J.C.; Carnero, E.; Ishiguro, J.; Sanchez, Y.; Duran, A.; Ribas, J.C. The novel fission yeast (1,3)beta-D-glucan synthase catalytic subunit Bgs4p is essential during both cytokinesis and polarized growth (2005), J. Cell Sci., 118, 157-174.
[Jacobs 2003] Jacobs, A.K.; Lipka, V.; Burton, R.A.; Panstruga, R.; Strizhov, N.; Schulze-Lefert, P.; Fincher, G.B. An Arabidopsis callose synthase, GSL5, is required for wound and papillary callose formation (2003), Plant Cell, 15, 2503-2513.
[Dong 2005] Dong, X.; Hong, Z.; Sivaramakrishnan, M.; Mahfouz, M.; Verma, D.P. Callose synthase (CalS5) is required for exine formation during microgametogenesis and for pollen viability in Arabidopsis (2005), Plant J., 42, 315-328.
[Nishimura 2003] Nishimura, M.T.; Stein, M.; Hou, B.H.; Vogel, J.P.; Edwards, H.; Somerville, S.C. Loss of a callose synthase results in salicylic acid-dependent disease resistance (2003), Science, 301, 969-972.
[Selvakumar 2006] Selvakumar, D.; Miyamoto, M.; Furuichi, Y.; Komiyama, T. Inhibition of fungal beta-1,3-glucan synthase and cell growth by HM-1 killer toxin single-chain anti-idiotypic antibodies (2006), Antimicrob. Agents Chemother., 50, 3090-3097.
[Kondoh 2005] Kondoh, O.; Inagaki, Y.; Fukuda, H.; Mizuguchi, E.; Ohya, Y.; Arisawa, M.; Shimma, N.; Aoki, Y.; Sakaitani, M.; Watanabe, T. Piperazine propanol derivative as a novel antifungal targeting 1,3-beta-D-glucan synthase (2005), Biol. Pharm. Bull., 28, 2138-2141.
[Yamaguchi 2006] Yamaguchi, T.; Hayashi, T.; Nakayama, K.; Koike, S. Expression analysis of genes for callose synthases and Rho-type small GTP-binding proteins that are related to callose synthesis in rice anther (2006), Biosci. Biotechnol. Biochem., 70, 639-645.
[Nishikawa 2005] Nishikawa, S.; Zinkl, G.M.; Swanson, R.J.; Maruyama, D.; Preuss, D. Callose (beta-1,3 glucan) is essential for Arabidopsis pollen wall patterning, but not tube growth (2005), BMC Plant Biol., 5, 22.
[Kellner 2005] Kellner, E.M.; Orsborn, K.I.; Siegel, E.M.; Mandel, M.A.; Orbach, M.J.; Galgiani, J.N. Coccidioides posadasii contains a single 1,3-beta-glucan synthase gene that appears to be essential for growth (2005), Eukaryot. Cell, 4, 111-120.
[Ha 2006] Ha, Y.S.; Covert, S.F.; Momany, M. FsFKS1, the 1,3-beta-glucan synthase from the caspofungin-resistant fungus Fusarium solani (2006), Eukaryot. Cell, 5, 1036-1042.
[Ishihara 2007] Ishihara, S.; Hirata, A.; Nogami, S.; Beauvais, A.; Latge, J.P.; Ohya, Y. Homologous subunits of 1,3-beta-glucan synthase are important for spore wall assembly in Saccharomyces cerevisiae (2007), Eukaryot. Cell, 6, 143-156.
[Enns 2005] Enns, L.C.; Kanaoka, M.M.; Torii, K.U.; Comai, L.; Okada, K.; Cleland, R.E. Two callose synthases, GSL1 and GSL5, play an essential and redundant role in plant and pollen development and in fertility (2005), Plant Mol. Biol., 58, 333-349.
[Voigt 2006] Voigt, C.A.; Schaefer, W.; Salomon, S. A comprehensive view on organ-specific callose synthesis in wheat (Triticum aestivum L.): glucan synthase-like gene expression, callose synthase activity, callose quantification and deposition (2006), Plant Physiol. Biochem., 44, 242-247.
[Huang 2005] Huang, L.S.; Doherty, H.K.; Herskowitz, I. The Smk1p MAP kinase negatively regulates Gsc2p, a 1,3-beta-glucan synthase, during spore wall morphogenesis in Saccharomyces cerevisiae (2005), Proc. Natl. Acad. Sci. USA, 102, 12431-12436.
[Cortes 2007] Cortes, J.C.; Konomi, M.; Martins, I.M.; Munoz, J.; Moreno, M.B.; Osumi, M.; Duran, A.; Ribas, J.C. The (1,3)beta-D-glucan synthase subunit Bgs1p is responsible for the fission yeast primary septum formation (2007), Mol. Microbiol., 65, 201-217.
[de Medina-Redondo 2008] de Medina-Redondo, M.; Arnaiz-Pita, Y.; Fontaine, T.; Del Rey, F.; Latge, J.P.; Vazquez de Aldana, C.R. The beta-1,3-glucanosyltransferase gas4p is essential for ascospore wall maturation and spore viability in Schizosaccharomyces pombe (2008), Mol. Microbiol., 68, 1283-1299.
[Saheed 2009] Saheed, S.A.; Cierlik, I.; Larsson, K.A.; Delp, G.; Bradley, G.; Jonsson, L.M.; Botha, C.E. Stronger induction of callose deposition in barley by Russian wheat aphid than bird cherry-oat aphid is not associated with differences in callose synthase or beta-1,3-glucanase transcript abundance (2009), Physiol. Plant., 135, 150-161.
[Schuette 2009] Schuette, S.; Wood, A.J.; Geisler, M.; Geisler-Lee, J.; Ligrone, R.; Renzaglia, K.S. Novel localization of callose in the spores of Physcomitrella patens and phylogenomics of the callose synthase gene family (2009), Ann. Bot., 103, 749-756.
[Garcia-Effron 2009] Garcia-Effron, G.; Lee, S.; Park, S.; Cleary, J.D.; Perlin, D.S. Effect of Candida glabrata FKS1 and FKS2 mutations on echinocandin sensitivity and kinetics of 1,3-beta-D-glucan synthase: implication for the existing susceptibility breakpoint (2009), Antimicrob. Agents Chemother., 53, 3690-3699.
[Brownfield 2008] Brownfield, L.; Wilson, S.; Newbigin, E.; Bacic, A.; Read, S. Molecular control of the glucan synthase-like protein NaGSL1 and callose synthesis during growth of Nicotiana alata pollen tubes (2008), Biochem. J., 414, 43-52.
[Aidemark 2009] Aidemark, M.; Andersson, C.; Rasmusson, A.; Widell, S. Regulation of callose synthase activity in situ in alamethicin-permeabilized Arabidopsis and tobacco suspension cells (2009), BMC Plant Biol., 9, 27.
[Okada 2010] Okada, H.; Abe, M.; Asakawa-Minemura, M.; Hirata, A.; Qadota, H.; Morishita, K.; Ohnuki, S.; Nogami, S.; Ohya, Y. Multiple functional domains of the yeast 1,3-beta-glucan synthase subunit Fks1p revealed by quantitative phenotypic analysis of temperature-sensitive mutants (2010), Genetics, 184, 1013-1024.
[Schober 2009] Schober, M.S.; Burton, R.A.; Shirley, N.J.; Jacobs, A.K.; Fincher, G.B. Analysis of the (1,3)-beta-D-glucan synthase gene family of barley (2009), Phytochemistry, 70, 713-720.
[Chen 2009] Chen, X.Y.; Liu, L.; Lee, E.; Han, X.; Rim, Y.; Chu, H.; Kim, S.W.; Sack, F.; Kim, J.Y. The Arabidopsis callose synthase gene GSL8 is required for cytokinesis and cell patterning (2009), Plant Physiol., 150, 105-113.
[Dong 2008] Dong, X.; Hong, Z.; Chatterjee, J.; Kim, S.; Verma, D.P. Expression of callose synthase genes and its connection with Npr1 signaling pathway during pathogen infection (2008), Planta, 229, 87-98.
[Heasley 2012] Heasley, B.H.; Pacofsky, G.J.; Mamai, A.; Liu, H.; Nelson, K.; Coti, G.; Peel, M.R.; Balkovec, J.M.; Greenlee, M.L.; Liberator, P.; Meng, D.; Parker, D.L.; Wilkening, R.R.; Apgar, J.M.; Racine, F.; Hsu, M.J.; Giacobbe, R.A.; Kahn, J.N. Synthesis and biological evaluation of antifungal derivatives of enfumafungin as orally bioavailable inhibitors of beta-1,3-glucan synthase (2012), Bioorg. Med. Chem. Lett., 22, 6811-6816.
[Ujita 2011] Ujita, M.; Inoue, R.; Makino, Y.; Katsuno, Y.; Okumura, H. Binding specificity of the recombinant cytoplasmic domain of Cordyceps militaris beta-1,3-glucan synthase catalytic subunit (2011), Biosci. Biotechnol. Biochem., 75, 171-174.
[Yang 2011] Yang, M.; Jin, K.; Xia, Y. MaFKS, a beta-1,3-glucan synthase, is involved in cell wall integrity, hyperosmotic pressure tolerance and conidiation in Metarhizium acridum (2011), Curr. Genet., 57, 253-260.
[Tomazett 2010] Tomazett, P.K.; Felix, C.R.; Lenzi, H.L.; de Paula Faria, F.; de Almeida Soares, C.M.; Pereira, M. 1,3-beta-D-Glucan synthase of Paracoccidioides brasiliensis: recombinant protein, expression and cytolocalization in the yeast and mycelium phases (2010), Fungal Biol., 114, 809-816.
[Hrmova 2010] Hrmova, M.; Stone, B.A.; Fincher, G.B. High-yield production, refolding and a molecular modelling of the catalytic module of (1,3)-beta-D-glucan (curdlan) synthase from Agrobacterium sp (2010), Glycoconj. J., 27, 461-476.
[Martins 2011] Martins, I.M.; Cortes, J.C.; Munoz, J.; Moreno, M.B.; Ramos, M.; Clemente-Ramos, J.A.; Duran, A.; Ribas, J.C. Differential activities of three families of specific beta(1,3)glucan synthase inhibitors in wild-type and resistant strains of fission yeast (2011), J. Biol. Chem., 286, 3484-3496.
[Anjos 2012] Anjos, J.; Fernandes, C.; Silva, B.M.; Quintas, C.; Abrunheiro, A.; Gow, N.A.; Goncalves, T. beta(1,3)-glucan synthase complex from Alternaria infectoria, a rare dematiaceous human pathogen (2012), Med. Mycol., 50, 716-725.
[Sanchez-Leon 2015] Sanchez-Leon, E.; Riquelme, M. Live imaging of beta-1,3-glucan synthase FKS-1 in Neurospora crassa hyphae (2015), Fungal Genet. Biol., 82, 104-107.
[Lee 2015] Lee, H.S.; Kim, Y. Antifungal activity of Salvia miltiorrhiza against Candida albicans is associated with the alteration of membrane permeability and (1,3)-beta-D-glucan synthase activity (2015), J. Microbiol. Biotechnol., 26, 610-617.
[Yang 2014] Yang, Y.H.; Kang, H.W.; Ro, H.S. Cloning and molecular characterization of beta-1,3-glucan synthase from Sparassis crispa (2014), Mycobiology, 42, 167-173.
[Oliveira-Garcia 2013] Oliveira-Garcia, E.; Deising, H.B. Infection structure-specific expression of beta-1,3-glucan synthase is essential for pathogenicity of Colletotrichum graminicola and evasion of beta-glucan-triggered immunity in maize (2013), Plant Cell, 25, 2356-2378.
[Moreno-Velasquez 2017] Moreno-Velasquez, S.D.; Seidel, C.; Juvvadi, P.R.; Steinbach, W.J.; Read, N.D. Caspofungin-mediated growth inhibition and paradoxical growth in Aspergillus fumigatus involve fungicidal hyphal tip lysis coupled with regenerative intrahyphal growth and dynamic changes in beta-1,3-glucan synthase localization (2017), Antimicrob. Agents Chemother., 61, e00710 .
[Chhetri 2020] Chhetri, A.; Loksztejn, A.; Nguyen, H.; Pianalto, K.M.; Kim, M.J.; Hong, J.; Alspaugh, J.A.; Yokoyama, K. Length specificity and polymerization mechanism of (1,3)-beta-D-glucan synthase in fungal cell wall biosynthesis (2020), Biochemistry, 59, 682-693 .
[Satish 2019] Satish, S.; Jimenez-Ortigosa, C.; Zhao, Y.; Lee, M.; Dolgov, E.; Krueger, T.; Park, S.; Denning, D.; Kniemeyer, O.; Brakhage, A.; Perlin, D. Stress-induced changes in the lipid microenvironment of beta-(1,3)-D-glucan synthase cause clinically important echinocandin resistance in Aspergillus fumigatus (2019), mBio, 10, e00779 .